To initiate the study of the silicon-assisted, cross-coupling macrocyclization, an efficient and versatile synthetic sequence was needed to generate the cycloalkenylsiloxanes 7a-7e ( and ) and 10 () in high yield
Development of a General, Sequential, Ring Closing Metathesis/Intramolecular Cross-Coupling Reaction for the Synthesis of Polyunsaturated Macrolactones. Scott E. Denmark, et al. J Am Chem Soc. ;132(33):11768-11778. PMC2923678, SF5

To initiate the study of the silicon-assisted, cross-coupling macrocyclization, an efficient and versatile synthetic sequence was needed to generate the cycloalkenylsiloxanes 7a-7e ( and ) and 10 () in high yield. The cyclic alkenylsiloxanes were prepared in 7 steps from 4-pentyn-1-ol. The synthesis of the styryl siloxane 10 on the other hand required eight steps. The selection of the reaction sequence was guided by the stability of the products along each pathway. Because the silyl ethers and the siloxanes are sensitive compounds, the syntheses of these products were designed such that they are last compounds prepared prior to macrocyclization. The details of each synthetic sequence are described below.
